MDL2 (SGD:S000006191)
GO-CAM causal activity model. Organism: Saccharomyces cerevisiae S288C.

Annotated activities:
- MDL2 has ABC-type oligopeptide transporter activity [PMID 11251115]
- MDL2 acts in oligopeptide export from mitochondrion [PMID 11251115]
Other statements:
- MDL2 (located in mitochondrial inner membrane) [PMID 11251115]
- MDL2 (located in mitochondrion) [PMID 24769239]